Organism: Cereibacter sphaeroides (strain ATCC 17023 / DSM 158 / JCM 6121 / CCUG 31486 / LMG 2827 / NBRC 12203 / NCIMB 8253 / ATH 2.4.1.) (Rhodobacter sphaeroides)

Sub-pathway: deamido-NAD(+) from nicotinate D-ribonucleotide
Step 1 of 1: Probable nicotinate-nucleotide adenylyltransferase, gene nadD (RHOS4_21920), UniProt Q3J0C4, EC 2.7.7.18
  nicotinate beta-D-ribonucleotide + ATP + H(+) = deamido-NAD(+) + diphosphate [RHEA:22860]
  Function: Catalyzes the reversible adenylation of nicotinate mononucleotide (NaMN) to nicotinic acid adenine dinucleotide (NaAD).
  Evidence for the pathway: by sequence model

Pathway: NAD(+) biosynthesis (cofactor biosynthesis) in Cereibacter sphaeroides (strain ATCC 17023 / DSM 158 / JCM 6121 / CCUG 31486 / LMG 2827 / NBRC 12203 / NCIMB 8253 / ATH 2.4.1.) (Rhodobacter sphaeroides).
